Pathway figure: Antiplatelet and Antithrombotic Effects of Epimedium koreanum Nakai
Paper: Antiplatelet and Antithrombotic Effects of Epimedium koreanum Nakai. Muhammad Irfan, et al. Evid Based Complement Alternat Med. 2021;2021:7071987. PMC8068545, F7

Caption: A schematic summary of the inhibitory effects of E. koreanum on intracellular platelet signaling pathway.
